Relations of Homo sapiens KLF3-AS1 in Comparative Toxicogenomics Database, through Pathway Commons
Gene-to-gene relations here were derived automatically, often by joining two papers through a shared chemical. They need not mean that one gene acts on the other.

KLF3-AS1 has its expression controlled by NOG [PMID 27188386].
KLF3-AS1 is affected by 4,4'-sulfonyldiphenol [PMID 27685785]; aflatoxin B1 [PMID 27153756]; butanal [PMID 26079696]; dicrotophos [PMID 28302478]; dorsomorphin [PMID 27188386]; entinostat [PMID 26272509, 27188386]; nickel atom [PMID 24768652, 25583101]; p-chloromercuribenzoic acid [PMID 26272509, 27188386]; panobinostat [PMID 26272509, 27188386]; phenylmercury acetate [PMID 26272509, 27188386]; silicon dioxide [PMID 25895662]; sodium arsenite [PMID 28589171, 29301061, 33939924]; valproic acid [PMID 25192806, 25979313, 26272509, 27188386, 28001369, 29154799].
KLF3-AS1 is in a complex with CAPRIN1.